# SH3 domain-containing protein 19
KEGG ortholog K23714
Symbol: SH3D19

## Functional classification
* KEGG Orthology (KO) > Brite Hierarchies > Protein families: signaling and cellular processes > Domain-containing proteins not elsewhere classified
* Domain-containing proteins not elsewhere classified > Src homology (SH) domain-containing proteins > Other SH2 and SH3-containing proteins

## Genes in model organisms
* Homo sapiens (human): SH3D19
* Mus musculus (house mouse): Sh3d19
* Drosophila melanogaster (fruit fly): l(3)05822
* Caenorhabditis elegans (nematode): B0303.7
* Rattus norvegicus (rat): Sh3d19
* Danio rerio (zebrafish): sh3d19

## References
* Yam JW et al. Identification and characterization of EBP, a novel EEN binding protein that inhibits Ras signaling and is recruited into the nucleus by the MLL-EEN fusion protein. Blood 103:1445-53 (2004) PMID:14551139
